A pathway in Homo sapiens.

How the pathway is wired (the order is not curated; it follows the arrows of the diagram):
1. KE881: Increased, Triglyceride is linked to [Triacylglyceride synthesis]
2. KE881: Increased, Triglyceride is linked to [Fatty acid and lipoprotein transport in hepatocytes]
3. KE478: Activation, NRF2 is linked to [NRF2 pathway]
4. KE478: Activation, NRF2 is linked to [NRF2-ARE regulation]
5. KE478: Activation, NRF2 -> KE479: Activation, NR1H4
6. KE479: Activation, NR1H4 -> KE227: Activation, PPARα
7. KE479: Activation, NR1H4 -> KE480: Activation, SHP
8. KE227: Activation, PPARα is linked to [PPAR-alpha pathway]
9. KE227: Activation, PPARα -> KE483: Activation, LXR alpha
10. KE483: Activation, LXR alpha is linked to [Liver X receptor pathway]
11. KE483: Activation, LXR alpha -> KE458: Increased, De Novo FA synthesis
12. KE458: Increased, De Novo FA synthesis is linked to [Fatty acid biosynthesis]
13. KE458: Increased, De Novo FA synthesis -> KE459: Increase, Liver steatosis
14. KE459: Increase, Liver steatosis is linked to [Fatty acid beta-oxidation]
15. KE459: Increase, Liver steatosis is linked to [Lipid metabolism pathway]
16. KE459: Increase, Liver steatosis is linked to [Fatty acid transporters]
17. KE459: Increase, Liver steatosis is linked to [Fatty acid and lipoprotein transport in hepatocytes]
18. KE480: Activation, SHP -> KE878: Inhibition, SREBP1c
19. KE878: Inhibition, SREBP1c is linked to [Sterol regulatory element-binding proteins (SREBP) signaling]
20. KE482: Decreased, DHB4/HSD17B4 -> KE451: Inhibition, Mitochondrial fatty acid beta- oxidation
21. KE451: Inhibition, Mitochondrial fatty acid beta- oxidation is linked to [Fatty acid beta-oxidation]
22. KE451: Inhibition, Mitochondrial fatty acid beta- oxidation is linked to [Mitochondrial long chain fatty acid beta- oxidation]
23. KE451: Inhibition, Mitochondrial fatty acid beta- oxidation -> KE459: Increase, Liver steatosis

Also drawn, without a connecting line: KE879: Activation, MTTP; KE880: Increased, ApoB100

Pathway name: NFE2L2/FXR activation leading to hepatic steatosis
Homo sapiens pathway, WikiPathways WP5648
Classified as: liver disease pathway; fatty liver disease; hepatocyte

Molecular Adverse Outcome Pathway for AOP 61, "NFE2L2/FXR activation leading to hepatic steatosis". Key Event nodes and the relationships between them are from AOP-Wiki RDF 97191db (2026-08-01); the green pathway nodes are the molecular pathways mapped to each Key Event and approved in the molAOP Builder (snapshot 2026-08-13).

Linked pathways: NRF2 pathway; Fatty acid beta-oxidation; Sterol regulatory element-binding proteins (SREBP) signaling; Mitochondrial long chain fatty acid beta- oxidation; Fatty acid biosynthesis; NRF2-ARE regulation; Liver X receptor pathway; Fatty acid and lipoprotein transport in hepatocytes; Fatty acid transporters; Triacylglyceride synthesis; PPAR-alpha pathway; Lipid metabolism pathway
Notes on components:
- [NRF2 pathway]: molAOP Builder mapping: high confidence, causative connection; assessment relationship=causative, basis=known, specificity=specific, coverage=keysteps; approved 2026-07-29T16:50:45.551751
- [Fatty acid beta-oxidation]: molAOP Builder mapping: medium confidence, undefined connection; assessment relationship=None, basis=None, specificity=None, coverage=None; approved 2026-04-12T16:58:52.473186
- [Sterol regulatory element-binding proteins (SREBP) signaling]: molAOP Builder mapping: high confidence, causative connection; assessment relationship=causative, basis=known, specificity=specific, coverage=complete; approved 2026-07-29T16:50:20.554930
- [Mitochondrial long chain fatty acid beta- oxidation]: molAOP Builder mapping: high confidence, causative connection; assessment relationship=causative, basis=known, specificity=specific, coverage=keysteps; approved 2026-07-29T16:51:24.926471
- [Fatty acid biosynthesis]: molAOP Builder mapping: high confidence, causative connection; assessment relationship=causative, basis=known, specificity=specific, coverage=complete; approved 2026-07-29T16:50:52.850414
- [NRF2-ARE regulation]: molAOP Builder mapping: high confidence, causative connection; assessment relationship=causative, basis=known, specificity=specific, coverage=complete; approved 2026-07-29T16:50:43.247964
- [Liver X receptor pathway]: molAOP Builder mapping: high confidence, causative connection; assessment relationship=causative, basis=known, specificity=specific, coverage=keysteps; approved 2026-07-29T16:50:39.947637
- [Fatty acid and lipoprotein transport in hepatocytes]: molAOP Builder mapping: medium confidence, other connection; assessment relationship=bidirectional, basis=possible, specificity=includes, coverage=minor; approved 2026-07-29T16:50:17.476057
- [Fatty acid transporters]: molAOP Builder mapping: medium confidence, undefined connection; assessment relationship=None, basis=None, specificity=None, coverage=None; approved 2026-04-12T16:58:33.573911
- [Fatty acid and lipoprotein transport in hepatocytes]: molAOP Builder mapping: medium confidence, causative connection; assessment relationship=causative, basis=likely, specificity=includes, coverage=keysteps; approved 2026-07-29T16:50:50.246329
- [Triacylglyceride synthesis]: molAOP Builder mapping: high confidence, other connection; assessment relationship=bidirectional, basis=known, specificity=specific, coverage=keysteps; approved 2026-07-29T16:50:18.936749
- [PPAR-alpha pathway]: molAOP Builder mapping: high confidence, other connection; assessment relationship=None, basis=None, specificity=None, coverage=None; approved 2026-02-23T10:06:21.147901
- [Fatty acid beta-oxidation]: molAOP Builder mapping: high confidence, causative connection; assessment relationship=causative, basis=known, specificity=specific, coverage=complete; approved 2026-07-29T16:51:24.930192
- [Lipid metabolism pathway]: molAOP Builder mapping: high confidence, other connection; assessment relationship=None, basis=None, specificity=None, coverage=None; approved 2026-04-12T16:58:26.778742
References:
- Martens M et al. (2022) Providing Adverse Outcome Pathways from the AOP-Wiki in a Semantic Web Format to Increase Usability and Accessibility of the Content Appl In Vitro Toxicol. PMID 35388368
- Martens M et al. (2018) Introducing WikiPathways as a Data-Source to Support Adverse Outcome Pathways for Regulatory Risk Assessment of Chemicals and Nanomaterials Front Genet. PMID 30622555